# LPCAT4, lysophosphatidylcholine acyltransferase 4 (Macaca mulatta)

Lipid-related gene in the LIPID MAPS Proteome Database (LMP014320). Gene ID 696388. UniProt F7H2G9.

Alternate names: lysophosphatidylcholine acyltransferase 4;
Map Location: chromosome:7
KEGG pathways: Ether lipid metabolism; Glycerophospholipid metabolism; Metabolic pathways
GO function: calcium ion binding (IEA); lysophospholipid acyltransferase activity (IEA)
GO process: phospholipid metabolic process (IEA)
GO component: endoplasmic reticulum (IEA); membrane (IEA)
Domains: EF-hand domain pair; Phospholipid/glycerol acyltransferase